Pathway: carnitine metabolism
Organism: Rhizobium meliloti (strain 1021) (Ensifer meliloti) (Sinorhizobium meliloti)

Class: Amine and polyamine metabolism

Member: L-carnitine dehydrogenase/betainyl-CoA thioesterase, gene bcoE-bcoF (R02250), UniProt Q92NF5, EC 1.1.1.108, 3.1.2.33
  carnitine + NAD(+) => 3-dehydrocarnitine + NADH + H(+) [RHEA:19265] PMID:30670548
  N,N,N-trimethylglycyl-CoA + H2O => glycine betaine + CoA + H(+) [RHEA:45716] PMID:30670548
  Location: Cytoplasm
  Evidence for the pathway: curator inference (PMID:30670548)
Member: 3-dehydrocarnitine:acetyl-CoA trimethylamine transferase, gene bcoG (R02249), UniProt Q92NF6, EC 2.3.1.317
  3-dehydrocarnitine + acetyl-CoA => N,N,N-trimethylglycyl-CoA + acetoacetate [RHEA:47044] PMID:30670548
  Cofactors: Zn(2+)
  Evidence for the pathway: curator inference (PMID:30670548)
